UBE2M
Type: protein
Organism: Homo sapiens
Identifier: P61081
Protein name: NEDD8-conjugating enzyme Ubc12

Curated causal relations that act on it:
Ub:E1 (UBA1 substrate) (complex: UBA1, Ubiquitin) up-regulates the activity of UBE2M by ubiquitination.
  Evidence (PMID 34199813; Homo sapiens): The ubiquitination process is mediated sequentially by three classes of enzymes consisting of a Ub-activating enzyme E1, a Ub-conjugating enzyme E2, and a Ub ligase E3. Ub is first activated by E1 in an adenosine 5′-triphosphate (ATP)-dependent manner t

Ub:E1 (UBA6 substrate) (complex: UBA6, Ubiquitin) up-regulates the activity of UBE2M by ubiquitination.
  Evidence (PMID 34199813; Homo sapiens): The ubiquitination process is mediated sequentially by three classes of enzymes consisting of a Ub-activating enzyme E1, a Ub-conjugating enzyme E2, and a Ub ligase E3. Ub is first activated by E1 in an adenosine 5′-triphosphate (ATP)-dependent manner t